Participants:
- 2-oxo-ATP [2-oxo-ATP(4−)]: CHEBI:172878; formula C10H12N5O14P3, charge -4; SMILES Nc1nc(=O)[nH]c2c1ncn2[C@@H]1O[C@H](COP(=O)([O-])OP(=O)([O-])OP(=O)([O-])[O-])[C@@H](O)[C@H]1O
- H2O [water]: CHEBI:15377; formula H2O, charge 0; SMILES O
- 2-oxo-AMP [2-oxo-AMP(2−)]: CHEBI:71395; formula C10H12N5O8P, charge -2; SMILES Nc1nc(=O)[nH]c2c1ncn2[C@@H]1O[C@H](COP(=O)([O-])[O-])[C@@H](O)[C@H]1O
- diphosphate [diphosphate(3−)]: CHEBI:33019; formula HO7P2, charge -3; SMILES O=P([O-])([O-])OP(=O)([O-])O
- H(+) [hydron]: CHEBI:15378; formula H, charge 1; SMILES [H+]
Reaction SMILES (left to right): NC1=NC(=O)NC2=C1N=CN2[C@@H]1O[C@H](COP(=O)([O-])OP(=O)([O-])OP(=O)([O-])[O-])[C@@H](O)[C@H]1O.[H]O[H]>>NC1=NC(=O)NC2=C1N=CN2[C@@H]1O[C@H](COP(=O)([O-])[O-])[C@@H](O)[C@H]1O.O=P([O-])([O-])OP(=O)([O-])O.[H+]
Status: approved, chemically balanced.

Enzymes curated in Swiss-Prot (5 proteins, 5 organisms):
- Homo sapiens (Human): NUDT1, Oxidized purine nucleoside triphosphate hydrolase (P36639; physiological direction left-to-right; experimental; PMID:11139615)
- Canis lupus familiaris (Dog) (Canis familiaris): NUDT1, Oxidized purine nucleoside triphosphate hydrolase (F1P963; physiological direction left-to-right; by similarity)
- Danio rerio (Zebrafish) (Brachydanio rerio): nudt1, Oxidized purine nucleoside triphosphate hydrolase (Q7ZWC3; physiological direction left-to-right; by similarity)
- Mus musculus (Mouse): Nudt1, Oxidized purine nucleoside triphosphate hydrolase (P53368; physiological direction left-to-right; by similarity)
- Rattus norvegicus (Rat): Nudt1, Oxidized purine nucleoside triphosphate hydrolase (P53369; physiological direction left-to-right; by similarity)

Literature: PMID:11139615

These participants make up RHEA:67392: 2-oxo-ATP + H2O = 2-oxo-AMP + diphosphate + H(+)
Gene Ontology function: GO:0106377 2-hydroxy-ATP hydrolase activity
Cross-references: Reactome R-HSA-2395872.7
